3-amino-5-[(4-hydroxyphenyl)methyl]-4,4-dimethylpyrrolidin-2-one synthase
EC 4.1.99.26
Class: Lyases > Carbon-carbon lyases > Other carbon-carbon lyases
Systematic name: C-terminal [mycofactocin precursor peptide]-glycyl-3-amino-5-[(4-hydroxyphenyl)methyl]-4,4-dimethylpyrrolidin-2-one lyase (C-terminal [mycofactocin precursor peptide]-glycyl-L-valyl-4-[2-aminoethenyl]phenol-forming)
Also called: mftC (gene name)

## Reaction
  C-terminal [mycofactocin precursor peptide]-glycyl-3-amino-5-[(4-hydroxyphenyl)methyl]-4,4-dimethylpyrrolidin-2-one + 5'-deoxyadenosine + L-methionine + A = C-terminal [mycofactocin precursor peptide]-glycyl-L-valyl-4-[2-aminoethenyl]phenol + S-adenosyl-L-methionine + AH2

## Reactions in KEGG
  C-Terminal [mycofactocin precursor peptide]-glycyl-3-amino-5-[(4-hydroxyphenyl)methyl]-4,4-dimethylpyrrolidin-2-one + 5'-Deoxyadenosine + L-Methionine + Acceptor <=> C-Terminal [mycofactocin precursor peptide]-glycyl-L-valyl-4-[2-aminoethenyl]phenol + S-Adenosyl-L-methionine + Reduced acceptor (R12750)

## Substrates
  C-terminal [mycofactocin precursor peptide]-glycyl-3-amino-5-[(4-hydroxyphenyl)methyl]-4,4-dimethylpyrrolidin-2-one; 5'-deoxyadenosine; L-methionine; A

## Products
  C-terminal [mycofactocin precursor peptide]-glycyl-L-valyl-4-[2-aminoethenyl]phenol; S-adenosyl-L-methionine; AH2

## Comment
  This is a bifunctional radical AdoMet (radical SAM) enzyme that catalyses the first two steps in the biosynthesis of the enzyme cofactor mycofactocin. Activity requires the presence of the MftB chaperone. The reaction occurs in the right-to-left direction. The other activity of the enzyme is EC 1.3.98.7, [mycofactocin precursor peptide]-tyrosine decarboxylase.

## Orthologs
  [mycofactocin precursor peptide]-tyrosine decarboxylase / 3-amino-5-[(4-hydroxyphenyl)methyl]-4,4-dimethylpyrrolidin-2-one synthase (mftC, K24696)

## History
  EC 4.1.99.26 created 2021

## References
  Haft DH. Bioinformatic evidence for a widely distributed, ribosomally produced electron carrier precursor, its maturation proteins, and its nicotinoprotein redox partners. BMC Genomics 12:21 (2011) PMID:21223593
  Bruender NA and Bandarian V. The Radical S-Adenosyl-l-methionine Enzyme MftC Catalyzes an Oxidative Decarboxylation of the C-Terminus of the MftA Peptide. Biochemistry 55:2813-6 (2016) PMID:27158836
  Khaliullin B et al. Mechanistic elucidation of the mycofactocin-biosynthetic radical S-adenosylmethionine protein, MftC. J Biol Chem 292:13022-13033 (2017) PMID:28634235
  Ayikpoe R et al. Spectroscopic and Electrochemical Characterization of the Mycofactocin Biosynthetic Protein, MftC, Provides Insight into Its Redox Flipping Mechanism. Biochemistry 58:940-950 (2019) PMID:30628436
